Reaction: gibberellin A29 = Gibberellin A29-catabolite
Not balanced or not checked.
Compounds:
- gibberellin A29 (MNXM1363861; metacycM:CPD-236), C19H23O6, charge -1, SMILES C=C1C[C@]23C[C@@]1(O)CC[C@H]2[C@@]12C[C@H](O)C[C@](C)(C(=O)O1)[C@H]2[C@@H]3C(=O)[O-]
- Gibberellin A29-catabolite (MNXM8624; chebi:29592), C19H22O6, charge 0, SMILES C=C1C[C@]23C[C@@]1(O)CC[C@H]2C1=CC(=O)C[C@@](C)(C(=O)O)[C@H]1[C@@H]3C(=O)O

The same reaction in each source database:
- ModelSEED: Gibberellin A29 = 3 H+ + Gibberellin A29-catabolite

Names: (gibberellin-1),2-oxoglutarate:oxygen oxidoreductase (2beta-hydroxylating); (2beta-hydroxylating); (gibberellin-1),2-oxoglutarate:oxygen oxidoreductase; R06344; gibberellin 2beta-dioxygenase
EC numbers: 1.14.11.13 (gibberellin 2beta-dioxygenase)
Source identifiers: ModelSEED rxn04217
MetaNetX MNXR149521
